MNXR203265: reaction in the MetaNetX namespace

Reaction: reduced [NADPH--hemoprotein reductase] (MNXM1090405) + L-dopa (MNXM279) + O2 (MNXM735438) = oxidized [NADPH--hemoprotein reductase] (MNXM1090406) + leucodopachrome (MNXM2390) + 2 H2O (WATER)
Not balanced or not checked.
Compounds:
- reduced [NADPH--hemoprotein reductase] (MNXM1090405; rheaG:11964)
- L-dopa (MNXM279; chebi:57504), C9H11NO4, charge 0, SMILES [NH3+][C@@H](CC1=CC=C(O)C(O)=C1)C(=O)[O-]
- O2 (MNXM735438; chebi:15379), O2, charge 0, SMILES O=O
- oxidized [NADPH--hemoprotein reductase] (MNXM1090406; rheaG:11965)
- leucodopachrome (MNXM2390; chebi:231766), C9H9NO4, charge 0, SMILES O=C([O-])[C@@H]1CC2=C(C=C(O)C(O)=C2)[NH2+]1
- H2O (WATER; mnx:WATER), H2O, charge 0, SMILES [H]O[H]

The same reaction in each source database:
- Rhea 80975: L-dopa + reduced [NADPH--hemoprotein reductase] + O2 = leucodopachrome + oxidized [NADPH--hemoprotein reductase] + 2 H2O + H(+)
